Pathway: 7-cyano-7-deazaguanine biosynthesis
Organism: Pseudomonas putida (strain ATCC 47054 / DSM 6125 / CFBP 8728 / NCIMB 11950 / KT2440)

Class: Purine metabolism

Member: 7-cyano-7-deazaguanine synthase, gene queC (PP_1226), UniProt Q88NI3, EC 6.3.4.20
  7-carboxy-7-carbaguanine + NH4(+) + 2 ATP => 7-cyano-7-carbaguanine + 2 AMP + 2 diphosphate + 2 H(+) [RHEA:27982]
  7-carboxy-7-carbaguanine + ATP + H(+) => 7-carboxyadenylyl-7-carbaguanine + diphosphate [RHEA:85175]
  7-carboxyadenylyl-7-carbaguanine + NH4(+) => 7-amido-7-carbaguanine + AMP + 2 H(+) [RHEA:85179]
  7-amido-7-carbaguanine + ATP => 7-iminomethyladenylyl-7-carbaguanine + diphosphate [RHEA:85183]
  7-iminomethyladenylyl-7-carbaguanine => 7-cyano-7-carbaguanine + AMP + H(+) [RHEA:85187]
  Cofactors: Zn(2+)
  Evidence for the pathway: by sequence model
